Text mining of the figure suggests these Homo sapiens genes: SSTR2, SRC, AIP, ELK1

Caption: ((,,,,,,,,)
Paper: Differential Somatostatin Receptor (SSTR) 1-5 Expression and Downstream Effectors in Histologic Subtypes of Growth Hormone Pituitary Tumors3.1. Katja Kiseljak-Vassiliades, et al. Mol Cell Endocrinol. ;417:73-83. PMC4641524, F4
Pathway figure: Differential Somatostatin Receptor (SSTR) 1-5 Expression and Downstream Effectors in Histologic Subtypes of Growth Hormone Pituitary Tumors3.1
